BQ 610
organism not stated, Comparative Toxicogenomics Database, MeSH C087220

Interactions in context:
- BQ 610 binds to and results in decreased activity of EDNRA protein (PMID 15245872, 16023617, 16280098)
